Ketoconazole
Gadus morhua, Comparative Toxicogenomics Database, MeSH D007654

Ketoconazole results in increased activity of protein:
- CYP1A (PMID 15701172)

Ketoconazole results in decreased activity of protein:
- CYP3A (PMID 15701172)

Ketoconazole results in increased expression of protein alternative form:
- CYP3A (PMID 15701172)

Interactions in context:
- [Ketoconazole co-treated with nonylphenol] results in increased expression of and results in increased activity of CYP1A protein (PMID 15701172)
- [Ketoconazole co-treated with nonylphenol] results in decreased activity of CYP3A protein (PMID 15701172)
